RPL34P34 (Homo sapiens): relations recorded in Comparative Toxicogenomics Database

RPL34P34 is affected by bisphenol A [PMID 29275510].